Decamethonium Drug Metabolism (SMP0130693, PW132361)

Organism: Homo sapiens
Category: Metabolite Pathway / Metabolic

Proteins
Solute carrier organic anion transporter family member 1B1 (SLCO1B1, Q9Y6L6)

Compounds and other labels in the diagram
Decamethonium; Liver

Description
Decamethonium is a drug that is not metabolized by the human body as determined by current research and biotransformer analysis. Decamethonium passes through the liver and is then excreted from the body mainly through the kidney.

References
PMID 29126136, PMID 10358072, PMID 10601278, PMID 10644574